2'-dehydrokanamycin reductase
KEGG ortholog K20152
Symbol: kanK, kacC
EC: 1.1.1.355

## Reactions catalysed
- Kanamycin A + NADP+ <=> 2'-Dehydrokanamycin A + NADPH + H+ (R10417)

## Pathways
- Neomycin, kanamycin and gentamicin biosynthesis (map00524)
- Biosynthesis of secondary metabolites (map01110)

## Functional classification
- Enzymes > 1. Oxidoreductases > 1.1  Acting on the CH-OH group of donors > 1.1.1  With NAD+ or NADP+ as acceptor > 1.1.1.355  2'-dehydrokanamycin reductase

## Cross-references
- COG: COG0451

## References
- Yanai K and Murakami T. The kanamycin biosynthetic gene cluster from Streptomyces kanamyceticus. J Antibiot (Tokyo) 57:351-4 (2004) doi:10.7164/antibiotics.57.351
- Sucipto H et al. The last step of kanamycin biosynthesis: unique deamination reaction catalyzed by the alpha-ketoglutarate-dependent nonheme iron dioxygenase KanJ and the NADPH-dependent reductase KanK. Angew Chem Int Ed Engl 51:3428-31 (2012) doi:10.1002/anie.201108122
